MNXR179413: RXN-1404

Reaction: (indol-3-yl)acetonitrile = (indol-3-yl)acetate + NH4(+)
Not balanced or not checked.

The same reaction in each source database:
- ModelSEED rxn30788 (RXN-1404; reac_658): 3-Indoleacetonitrile = NH3 + Indoleacetate
